Possible Homo sapiens genes, matched automatically to the figure's text: MYC, E2F1, MDM2, TTF1

Caption: Summary of the relationships between oncogene and tumour suppressor pathways that control p14/p19ARF expression and TTF1 sub‐nuclear localisation and expression (Bates et al. 1998; Cleveland and Sherr 2004; Komori et al. 2005; Lessard et al. 2012; Lin and Lowe 2001; Palmero et al. 2002; Russell et al. 2002; Zeng et al. 2011; Zindy et al. 1998)
Paper: Interpreting the Origins and Functions of Noncoding RNAs From the Ribosomal Genes. Tom Moss, et al. J Cell Physiol. 2025 Aug 06;240(8). PMC12326227, F3
Pathway figure: The relationships between oncogene and tumour suppressor pathways that control p14/p19ARF expression and TTF1 sub‐nuclear localisation and expression (Bates et al
